tRNA-queuosine alpha-mannosyltransferase
EC 2.4.1.110
Class: Transferases > Glycosyltransferases > Hexosyltransferases
Systematic name: GDP-alpha-D-mannose:queuosine34 in tRNAAsp O-4''-alpha-D-mannosyltransferase (configuration-retaining)
Also called: GDP-mannose:tRNAAsp-queuosine O-5''-beta-D-mannosyltransferase (incorrect); tRNA-queuosine beta-mannosyltransferase (incorrect)

## Reaction
- GDP-alpha-D-mannose + queuosine34 in tRNAAsp = GDP + O-4''-alpha-D-mannosylqueuosine34 in tRNAAsp

## Reactions in KEGG
- GDP-mannose + Queuosine in tRNA(Asp) <=> GDP + O-4''-alpha-D-Mannosylqueuosine in tRNA(Asp) (R04082)

## Substrates
- GDP-alpha-D-mannose; queuosine34 in tRNAAsp

## Products
- GDP; O-4''-alpha-D-mannosylqueuosine34 in tRNAAsp

## Comment
- This enzyme, found in higher vertebrates, modifies tRNAAsp at the wobble position of the anticodon loop.

## Orthologs
- tRNA-queuosine alpha-mannosyltransferase (QTMAN, GTDC1, K28820): human QTMAN

## History
- EC 2.4.1.110 created 1984, modified 2022

## References
- Okada N and Nishimura S. Enzymatic synthesis of Q nucleoside containing mannose in the anticodon of tRNA: isolation of a novel mannosyltransferase from a cell-free extract of rat liver. Nucleic Acids Res 4:2931-8 (1977) PMID:20603
- Hillmeier M et al. Synthesis and structure elucidation of the human tRNA nucleoside mannosyl-queuosine. Nat Commun 12:7123 (2021) PMID:34880214
